Possible Homo sapiens genes, matched automatically to the figure's text: IRF6, TLR4, NFKB1, RELA, SYT1, GORASP1, WNK1, MYD88, IL6, IL1A, IL1B, TNF

Caption: A hypothetical model of the anti-inflammatory mechanism of HCX3. In this model, HCX3 acts on the TLR4/MyD88/NF-κB signaling pathway: the compound inhibits the activation of TLR4 (the primary receptor for LPS), thereby reducing the recruitment of MyD88 to TLR4. This downstream effect further inhibits the activation of signaling proteins such as IκBα and NF-κB p65, as well as the production of inflammatory cytokines. The downward arrow (↓) associated with ‘degradation of IκB-α’ indicates the process by which phosphorylated IκB-α is degraded. The same symbol (↓) in relation to 'MyD88' signifies inhibition of downstream signaling pathways
Paper: HCX3 Mitigates LPS-Induced Inflammatory Responses in Macrophages by Suppressing the Activation of the NF-κB Signaling Pathway. Qianyi Wu, et al. Curr Issues Mol Biol. 2025 Oct;47(10). PMC12562522, F6
Pathway figure: Hypothetical model of the anti-inflammatory mechanism of HCX3
